Candidate Homo sapiens genes, from OCR of the figure and alias matching: CTNNB1, LRP6, LRP5

Caption: WNT/β-catenin signaling and the potential role of heterotrimeric G proteins. A, the scheme presents an overview of the main players in the WNT/β-catenin pathway. In the subsequent experiments, hallmarks of this pathway serve as immunoblotting– and reporter assay–based measures of pathway activation, including P-LRP6, PS-DVL, β-catenin stabilization, β-catenin dephosphorylation, and TOPFlash activity, a luciferase-based transcriptional reporter assay for TCF/LEF activity. B, the table summarizes information about the family of heterotrimeric G proteins and their PTX sensitivity and expression in parental HEK293 cells, the ΔG7 HEK293 cells and the Gα-depleted cells, which underwent extensive genome editing to create a cell system without heterotrimeric G proteins functionally coupling to their receptors.
Paper: WNT-3A–induced β-catenin signaling does not require signaling through heterotrimeric G proteins. Carl-Fredrik Bowin, et al. J Biol Chem. 2019 Aug 2;294(31):11677-11684. PMC6682745, F1
Pathway figure: WNT/Beta-catenin signaling and the potential role of heterotrimeric G proteins
